A biosynthetic gene cluster
Organism: uncultured bacterium (NCBI taxon 77133)
Biosynthetic class: NRPS, Type I (thioesterases QEO74983.1 (Type I))
Locus: MN161665.1, positions 66069-147602. Evidence linking the locus to the compound: Heterologous expression
Annotation: completeness complete, quality questionable.

Genes, in cluster order
QEO74976.1 (161 aa, - strand): omn1. predicted role: biosynthetic, additional
QEO74977.1 (430 aa, - strand): omn2. predicted role: transport
QEO74978.1 (521 aa, - strand): omn3. predicted role: biosynthetic, additional; domains Trp_halogenase, DAO
QEO74979.1 (552 aa, + strand): omn4. predicted role: biosynthetic, additional; domain order CAL_domain
QEO74980.1 (83 aa, + strand): omn5. predicted role: biosynthetic, additional; domain order ACP
QEO74981.1 (4493 aa, + strand): omn6. predicted role: biosynthetic; domain order Condensation_Starter - AMP-binding - PCP - Condensation_LCL - AMP-binding - PCP - Condensation_LCL - AMP-binding - PCP - Condensation_LCL - AMP-binding - PCP - Epimerization - TIGR01720
QEO74982.1 (6543 aa, + strand): omn7. predicted role: biosynthetic; domain order NRPS-COM_Nterm - Condensation_DCL - AMP-binding - PCP - Condensation_LCL - AMP-binding - PCP - Condensation_LCL - AMP-binding - PCP - Condensation_LCL - AMP-binding - PCP - Condensation_LCL - AMP-binding - PCP - Condensation_LCL - AMP-binding - PCP - Epimerization - TIGR01720
QEO74983.1 (2297 aa, + strand): omn8. predicted role: biosynthetic; domain order Cglyc - AMP-binding - PCP - Condensation_LCL - AMP-binding - PCP - Thioesterase
QEO74984.1 (74 aa, + strand): omn9. predicted role: biosynthetic, additional
QEO74985.1 (777 aa, + strand): omn10
QEO74986.1 (265 aa, + strand): omn11. predicted role: biosynthetic, additional; domains PF00561, Abhydrolase_6
QEO74987.1 (390 aa, + strand): omn12. predicted role: biosynthetic, additional; domains MGT
QEO74988.1 (569 aa, + strand): omn13
QEO74989.1 (258 aa, - strand): omn14. predicted role: transport
QEO74990.1 (312 aa, - strand): omn15. predicted role: transport
QEO74991.1 (407 aa, - strand): omn16
QEO74992.1 (324 aa, - strand): omn17
QEO74993.1 (402 aa, - strand): omn18
QEO74994.1 (143 aa, - strand): omn19
QEO74995.1 (295 aa, - strand): omn20
QEO74996.1 (909 aa, - strand): omn21
QEO74997.1 (809 aa, - strand): omn22. predicted role: transport
QEO74998.1 (239 aa, - strand): omn23. predicted role: transport
QEO74999.1 (398 aa, + strand): omn24. predicted role: regulatory
QEO75000.1 (223 aa, + strand): omn25. predicted role: regulatory
QEO75001.1 (395 aa, - strand): omn26. predicted role: biosynthetic, additional; domains p450
QEO75002.1 (284 aa, + strand): omn27
QEO75003.1 (265 aa, + strand): omn28. predicted role: biosynthetic, additional; domains PhyH
QEO75004.1 (358 aa, + strand): omn29. predicted role: biosynthetic, additional; domain order PKS_ER
QEO75005.1 (383 aa, + strand): omn30
QEO75006.1 (271 aa, + strand): omn31
QEO75007.1 (482 aa, + strand): omn32
QEO75008.1 (283 aa, + strand): omn33
QEO75009.1 (353 aa, + strand): omn34
QEO75010.1 (453 aa, + strand): omn35
QEO75011.1 (264 aa, + strand): omn36. predicted role: regulatory
QEO75012.1 (211 aa, + strand): omn37. predicted role: regulatory
QEO75013.1 (203 aa, - strand): omn38. predicted role: regulatory
QEO75014.1 (320 aa, + strand): omn39. predicted role: biosynthetic; domains AfsA
QEO75015.1 (314 aa, + strand): omn40. predicted role: biosynthetic, additional; domain order TD

Assembly line
Module 1 on QEO74981.1 (NRPS type1): adenylation selecting aspartic acid branched [Structure-based inference; Heterologous expression]
Module 2 on QEO74981.1 (NRPS type1): adenylation selecting beta-hydroxytyrosine [Structure-based inference; Heterologous expression]
Module 3 on QEO74981.1 (NRPS type1): adenylation selecting serine [Structure-based inference; Heterologous expression]
Module 4 on QEO74981.1 (NRPS type1): adenylation selecting glutamic acid [Structure-based inference; Heterologous expression]
Module 5 on QEO74982.1 (NRPS type1): adenylation selecting threonine [Structure-based inference; Heterologous expression]
Module 6 on QEO74982.1 (NRPS type1): adenylation selecting serine [Structure-based inference; Heterologous expression]
Module 7 on QEO74982.1 (NRPS type1): adenylation. skipped
Module 8 on QEO74982.1 (NRPS type1): adenylation selecting 3-methylasparagine [Structure-based inference; Heterologous expression]
Module 9 on QEO74982.1 (NRPS type1): adenylation selecting 6-chlorotryptophan [Structure-based inference; Heterologous expression]
Module 10 on QEO74982.1 (NRPS type1): adenylation selecting valine [Structure-based inference; Heterologous expression]
Module 11 on QEO74983.1 (NRPS type1): adenylation selecting phenylalanine [Structure-based inference; Heterologous expression]
Module 12 on QEO74983.1 (NRPS type1): adenylation selecting 3-hydroxy-4-methylproline [Structure-based inference; Heterologous expression]

References: PMID 31451725

This cluster makes omnipeptin (MIBiG BGC0002078).

Compounds
omnipeptin: C64H82ClN13O22, 1420.5450 Da; SMILES CC1CN2C(=O)[C@H](CC3=CC=CC=C3)NC(=O)[C@@H](C(C)C)NC(=O)[C@H](CC3=C[NH]C4=C3C=CC(Cl)=C4)NC(=O)[C@H](C(C)C(N)=O)NC(=O)[C@@H](NC(=O)[C@@H](NC(=O)[C@@H](CCC(=O)O)NC(=O)[C@H](CO)NC(=O)[C@@H](NC(=O)C[C@H](N)C(=O)O)C(O)C3=CC=C(O)C=C3)C(C)O)COC(=O)[C@@H]2C1O; structure evidence: NMR; Mass spectrometry; database ids npatlas:NPA027196